A drug

Properties:
* Formula: C24H32N6O11
* Exact mass: 580.2129
* Mol weight: 580.54

Efficacy:
* Mucin secretion accelerator

This drug is Tavilermide (USAN/INN).
KEGG drug D11226

Comment:
* Nerve growth factor (NGF) mimetic
* Treatment of dry eye
* Chemical structure group: DG02949

Cross-references:
* CAS: 263251-78-1
* PubChem: 384585204
